cerivastatin
Rattus, Comparative Toxicogenomics Database, MeSH C086276

Interactions in context:
- cerivastatin inhibits the reaction [ABCB11 protein affects the import of Taurocholic Acid] (PMID 15901796)
